Consequences of tissue trauma on heme catabolism, reactive oxygen species, and polyunsaturated fatty acid metabolism.Notes: Top panel: following tissue trauma, release of free heme can serve as a signal for proinflammatory events
Effect of pulsed electromagnetic field treatment on programmed resolution of inflammation pathway markers in human cells in culture. Nicole J Kubat, et al. J Inflamm Res. 2015;8:59-69. PMC4346366, F1

Consequences of tissue trauma on heme catabolism, reactive oxygen species, and polyunsaturated fatty acid metabolism.Notes: Top panel: following tissue trauma, release of free heme can serve as a signal for proinflammatory events. The oxidative degradation of heme by heme oxygenase removes free heme, and generates catabolites with antioxidant and anti-inflammatory effects.– Iron released from heme by heme oxygenase catabolism can be stored by ferritin, preventing its participation in redox reactions. Middle panel: acute inflammation is associated with an increase in reactive oxygen species, which are regulated by cellular enzymes involved in redox reactions.,, Reactive oxygen species can have proinflammatory effects, and chronic inflammatory diseases are often associated with oxidative stress.,,, In some cases, reactive oxygen species can have anti-inflammatory effects., lower panel: in response to proinflammatory stimuli, phospholipase A2 mediates release of arachidonic acid from the cell membrane., an increase in inducible prostaglandin-endoperoxide synthase 2 also occurs.,– During the early inflammatory response, arachidonic acid is metabolized by prostaglandin synthases and lipoxygenases to generate eicosanoids and leukotrienes,,,– which is followed, at later times, by “lipid mediator class switching.” The latter is thought to serve as a switch from the production of proinflammatory lipid mediators to those involved in programmed resolution.,,–Abbreviations: GSH, reduced glutathione; GSSG, glutathione disulfide; PGD2, prostaglandin D2; PGE2, prostaglandin E2; PGG2, prostaglandin G2; PGH2, prostaglandin H2; PGI2, prostaglandin I2; PUFA, polyunsaturated fatty acid.

Automatic matches of the figure's words to Homo sapiens gene names (unchecked): LOX, GSR, FES, CAT, PGD, PTGDS, PTGS2, PTGES, PTGIS
